Pathway figure: SPI1-TYROBP-FCER1G network in oncogenesis and prognosis of osteosarcoma, and its association with immune infiltration
Paper: The role of SPI1-TYROBP-FCER1G network in oncogenesis and prognosis of osteosarcoma, and its association with immune infiltration. Jiahua Li, et al. BMC Cancer. 2022;22:108. PMC8790913, F8
Candidate Homo sapiens genes, from OCR of the figure and alias matching: CD86, HLA-DMA, HLA-DMB, HLA-DPA1, HLA-DPB1, HLA-DRA, TNF, TYROBP, FCER1G, TREM2, ITGB2, CCL4, CX3CL1, CSF1R, HAVCR2, TF
Candidate Mus musculus genes, from OCR of the figure and alias matching: Cd86, Tnf, Os, Sp2, Tyrobp, Fcer1g, Trem2, Itgb2, Ccl4, Cxcl10, Cx3cl1, Csf1r, Havcr2, It

Caption: The relationship between TYROBP network and immune-related genes in OS and the schematic workflow of the whole study. A-B The Venn diagram representing the overlapping between downregulated genes in OS, TYROBP positively correlated genes in OS, and immune related genes (i.e., immune stimulators, MHC molecules, chemokines in A, and immune inhibitors in B). C The working model representing the TNF-α-SPI1-TYROBP network pathway across cancer types, which can regulate immune infiltration and CD8+ T cell activation. D Workflow for the whole study as to how to identify the SPI1-TYROBP-FCER1G network and its association with immune microenvironment
